# SERPINA3
Type: protein
Organism: Homo sapiens
Identifier: P01011
Protein name: Alpha-1-antichymotrypsin

Curated causal relations that act on it:
IL1A (Interleukin-1 alpha) increases the expression of SERPINA3 by transcriptional regulation (indirect).
  Evidence (PMID 11027208; Homo sapiens, astrocyte cell line): We characterize a molecular mechanism responsible for both IL-1 and TNF-induced expression of ACT gene in astrocytes. We identify the 5' distal IL-1/TNF-responsive enhancer of the ACT gene located 13 kb upstream of the transcription start site. This 413-bp-long enhancer contains three elements, two of which bind nuclear factor kB (NF-kB) and one that binds activating protein 1 (AP-1). All of these elements contribute to the full responsiveness of the ACT gene to both cytokines, as determined by deletion and mutational analysis. The 5' NF-kB high-affinity binding site and AP-1 element contribute most to the enhancement of gene transcription in response to TNF and IL-1.

IL1B (Interleukin-1 beta) increases the expression of SERPINA3 by transcriptional regulation (indirect).
  Evidence (PMID 11027208; Homo sapiens, astrocyte cell line): We characterize a molecular mechanism responsible for both IL-1 and TNF-induced expression of ACT gene in astrocytes. We identify the 5' distal IL-1/TNF-responsive enhancer of the ACT gene located 13 kb upstream of the transcription start site. This 413-bp-long enhancer contains three elements, two of which bind nuclear factor kB (NF-kB) and one that binds activating protein 1 (AP-1). All of these elements contribute to the full responsiveness of the ACT gene to both cytokines, as determined by deletion and mutational analysis. The 5' NF-kB high-affinity binding site and AP-1 element contribute most to the enhancement of gene transcription in response to TNF and IL-1.

JUN (Transcription factor Jun) increases the expression of SERPINA3 by transcriptional regulation (indirect).
  Evidence (PMID 11027208; Homo sapiens, astrocyte cell line): We characterize a molecular mechanism responsible for both IL-1 and TNF-induced expression of ACT gene in astrocytes. We identify the 5' distal IL-1/TNF-responsive enhancer of the ACT gene located 13 kb upstream of the transcription start site. This 413-bp-long enhancer contains three elements, two of which bind nuclear factor kB (NF-kB) and one that binds activating protein 1 (AP-1). All of these elements contribute to the full responsiveness of the ACT gene to both cytokines, as determined by deletion and mutational analysis. The 5' NF-kB high-affinity binding site and AP-1 element contribute most to the enhancement of gene transcription in response to TNF and IL-1.

NfKb-p65/p50 (complex: NFKB1, RELA) increases the expression of SERPINA3 by transcriptional regulation (indirect).
  Evidence (PMID 11027208; Homo sapiens, astrocyte cell line): We characterize a molecular mechanism responsible for both IL-1 and TNF-induced expression of ACT gene in astrocytes. We identify the 5' distal IL-1/TNF-responsive enhancer of the ACT gene located 13 kb upstream of the transcription start site. This 413-bp-long enhancer contains three elements, two of which bind nuclear factor kB (NF-kB) and one that binds activating protein 1 (AP-1). All of these elements contribute to the full responsiveness of the ACT gene to both cytokines, as determined by deletion and mutational analysis. The 5' NF-kB high-affinity binding site and AP-1 element contribute most to the enhancement of gene transcription in response to TNF and IL-1.

TNF (Tumor necrosis factor) increases the expression of SERPINA3 by transcriptional regulation (indirect).
  Evidence (PMID 11027208; Homo sapiens, astrocyte cell line): We characterize a molecular mechanism responsible for both IL-1 and TNF-induced expression of ACT gene in astrocytes. We identify the 5' distal IL-1/TNF-responsive enhancer of the ACT gene located 13 kb upstream of the transcription start site. This 413-bp-long enhancer contains three elements, two of which bind nuclear factor kB (NF-kB) and one that binds activating protein 1 (AP-1). All of these elements contribute to the full responsiveness of the ACT gene to both cytokines, as determined by deletion and mutational analysis. The 5' NF-kB high-affinity binding site and AP-1 element contribute most to the enhancement of gene transcription in response to TNF and IL-1.